OR5B3 (olfactory receptor, family 5, subfamily B, member 3)
Signalling relations curated in SPIKE. Organism: Homo sapiens.

Member of: Olfactory receptors-F5 (family)